Biosynthesis of azinomycin B in Streptomyces sahachiroi

Organism: Streptomyces sahachiroi (NCBI taxon 285525)
Biosynthetic class: NRPS, Type I; PKS
Locus: EU240558.1
Annotation: completeness unknown, quality questionable.

Compounds
- azinomycin B: C31H33N3O11, 623.2115 Da; SMILES [H][C@@]12CN1\C([C@@H](OC(C)=O)[C@@H]2O)=C(\NC(=O)[C@@H](OC(=O)C1=C2C=CC=C(C)C2=CC(OC)=C1)[C@]1(C)CO1)C(=O)N\C(=C\O)C(C)=O; bioactivity: cytotoxic; database ids npatlas:NPA011599, pubchem:3032396

Genes, in cluster order
- azi0 (ABY83186.1): Azi0. predicted role: other
- azi1 (ABY83140.1): Azi1. predicted role: biosynthetic; domain order CAL_domain - PKS_KR - PCP
- azi2 (ABY83141.1): Azi2. predicted role: biosynthetic, additional; domain order Thioesterase
- azi3 (ABY83142.1): Azi3. predicted role: biosynthetic; domain order Condensation_LCL - AMP-binding - PCP
- azi4 (ABY83143.1): Azi4. predicted role: biosynthetic, additional; domain order Thioesterase
- azi5 (ABY83144.1): Azi5. predicted role: biosynthetic, additional
- azi6 (ABY83145.1): Azi6. predicted role: biosynthetic, additional; domains p450
- azi7 (ABY83146.1): Azi7. predicted role: biosynthetic; domain order AMP-binding - PCP
- azi8 (ABY83147.1): Azi8. predicted role: transport
- azi9 (ABY83148.1): Azi9. predicted role: biosynthetic, additional; domain order Condensation_LCL - PCP - Condensation_LCL
- azi10 (ABY83149.1): Azi10. predicted role: biosynthetic, additional
- azi11 (ABY83150.1): Azi11
- azi12 (ABY83151.1): Azi12
- azi13 (ABY83152.1): Azi13. predicted role: biosynthetic, additional
- azi14 (ABY83153.1): Azi14
- azi15 (ABY83154.1): Azi15. predicted role: biosynthetic, additional
- azi16 (ABY83155.1): Azi16. predicted role: biosynthetic, additional; domain order PP-binding
- azi17 (ABY83156.1): Azi17. predicted role: biosynthetic, additional
- azi18 (ABY83157.1): Azi18. predicted role: biosynthetic, additional; domains DXP_synthase_N
- azi19 (ABY83158.1): Azi19. predicted role: biosynthetic, additional; domains DegT_DnrJ_EryC1
- azi21 (ABY83159.1): Azi21. predicted role: biosynthetic, additional
- azi22 (ABY83160.1): Azi22. predicted role: biosynthetic, additional
- azi23 (ABY83161.1): Azi23. predicted role: biosynthetic, additional
- azi24 (ABY83162.1): Azi24. predicted role: biosynthetic, additional; domain order PKS_KR
- azi25 (ABY83163.1): Azi25. predicted role: biosynthetic; domain order Condensation_LCL - AMP-binding - PCP - TD
- azi26 (ABY83164.1): Azi26. predicted role: biosynthetic; domain order PKS_KS(Modular-KS) - PKS_AT - PKS_DH - PKS_KR - ACP
- azi27 (ABY83165.1): Azi27
- azi28 (ABY83166.1): Azi28
- azi29 (ABY83167.1): Azi29
- azi30 (ABY83168.1): Azi30. predicted role: biosynthetic, additional; domains ATP-grasp_3, RimK
- azi31 (ABY83169.1): Azi31
- azi32 (ABY83170.1): Azi32. predicted role: biosynthetic, additional; domains p450
- azi33 (ABY83171.1): Azi33. predicted role: biosynthetic, additional; domain order Thioesterase
- azi34 (ABY83172.1): Azi34. predicted role: biosynthetic, additional; domains Acyl-CoA_dh_N, Acyl-CoA_dh_M, Acyl-CoA_dh_1
- azi35 (ABY83173.1): Azi35. predicted role: biosynthetic, additional; domains Acyl-CoA_dh_1
- azi36 (ABY83174.1): Azi36
- azi37 (ABY83175.1): Azi37
- azi38 (ABY83176.1): Azi38
- azi39 (ABY83177.1): Azi39. predicted role: other
- azi40 (ABY83178.1): Azi40. predicted role: biosynthetic, additional; domain order PKS_KR
- azi41 (ABY83179.1): Azi41. predicted role: biosynthetic, additional; domain order PKS_KR
- azi42 (ABY83180.1): Azi42. predicted role: regulatory
- azi43 (ABY83181.1): Azi43
- azi44 (ABY83182.1): Azi44. predicted role: regulatory
- azi45 (ABY83183.1): Azi45. predicted role: biosynthetic, additional
- azi46 (ABY83184.1): Azi46
- azi47 (ABY83185.1): Azi47. predicted role: regulatory

References: PMID 18635006